MNXR181753: aldehyde dehydrogenase [NAD(P)+]

Reaction: (2E)-geranial + NADP(+) + H2O = perillate + NADPH
Not balanced or not checked.
EC numbers: 1.2.1.5 (aldehyde dehydrogenase [NAD(P)(+)])

The same reaction in each source database:
- ModelSEED rxn36436 (aldehyde dehydrogenase [NAD(P)+]; ALDEHYDE-DEHYDROGENASE-NADORNOP+-RXN.c.metaexp.CPD-12443_GERANIAL_NADP_NADPH; ALDH; aldehyde:NAD(P)+ oxidoreductase): H2O + NADP + Geranial = NADPH + 4 H+ + Perillic acid
